Reaction: H(+) (MNXM1) [side 1] + ADP (MNXM40333) [side 1] + sn-glycero-3-phosphoethanolamine (MNXM734941) [side 1] + phosphate (MNXM9) [side 1] = ATP (MNXM3) [side 1] + sn-glycero-3-phosphoethanolamine (MNXM734941) [side 2] + H2O (WATER) [side 1]
Mass and charge balanced. Transport between compartments.
Compounds:
- H(+) (MNXM1; mnx:PROTON), H, charge 1, SMILES [H+]
- ADP (MNXM40333; chebi:456216), C10H12N5O10P2, charge -3, SMILES NC1=NC=NC2=C1N=CN2[C@@H]1O[C@H](COP(=O)([O-])OP(=O)([O-])[O-])[C@@H](O)[C@H]1O
- sn-glycero-3-phosphoethanolamine (MNXM734941; chebi:143890), C5H14NO6P, charge 0, SMILES [NH3+]CCOP(=O)([O-])OC[C@H](O)CO
- phosphate (MNXM9; chebi:43474), HO4P, charge -2, SMILES [H]OP(=O)([O-])[O-]
- ATP (MNXM3; chebi:30616), C10H12N5O13P3, charge -4, SMILES NC1=NC=NC2=C1N=CN2[C@@H]1O[C@H](COP(=O)([O-])OP(=O)([O-])OP(=O)([O-])[O-])[C@@H](O)[C@H]1O
- H2O (WATER; mnx:WATER), H2O, charge 0, SMILES [H]O[H]

The same reaction in each source database:
- ModelSEED: H2O [inside] + ATP [inside] + Glycerophosphoethanolamine [outside] = ADP [inside] + Phosphate [inside] + H+ [inside] + Glycerophosphoethanolamine [inside]

Names: sn-glycerol-3-phosphoethanolamine transport via ABC system (periplasm); G3PEabcpp; sn-glycerol-3-phosphoethanolamine transport via ABC system

Source identifiers: ModelSEED rxn08559
MetaNetX MNXR153696
